Reaction: dodecanoyl-CoA (MNXM1092909) + carboxyacetyl-[acyl-carrier protein] (MNXM731937) = CO2 (MNXM13) + CoA (MNXM727276) + 3-Oxotetradecanoyl-[acp] (MNXM728612)
Not balanced or not checked.
Compounds:
- dodecanoyl-CoA (MNXM1092909; chebi:57375), C33H54N7O17P3S, charge -4, SMILES CCCCCCCCCCCC(=O)SCCNC(=O)CCNC(=O)[C@H](O)C(C)(C)COP(=O)([O-])OP(=O)([O-])OC[C@H]1O[C@@H](N2C=NC3=C2N=CN=C3N)[C@H](O)[C@@H]1OP(=O)([O-])[O-]
- carboxyacetyl-[acyl-carrier protein] (MNXM731937; chebi:17330), C3H3O3S*, charge 0, SMILES [*]SC(=O)CC(=O)O
- CO2 (MNXM13; chebi:16526), CO2, charge 0, SMILES O=C=O
- CoA (MNXM727276; chebi:57287), C21H32N7O16P3S, charge -4, SMILES CC(C)(COP(=O)([O-])OP(=O)([O-])OC[C@H]1O[C@@H](N2C=NC3=C2N=CN=C3N)[C@H](O)[C@@H]1OP(=O)([O-])[O-])[C@@H](O)C(=O)NCCC(=O)NCCS
- 3-Oxotetradecanoyl-[acp] (MNXM728612; chebi:1655), C14H25O2S*, charge 0, SMILES [*]SC(=O)CC(=O)CCCCCCCCCCC

The same reaction in each source database:
- KEGG: Lauroyl-CoA + Malonyl-[acyl-carrier protein] <=> 3-Oxotetradecanoyl-[acp] + CoA + CO2

Names: dodecanoyl-CoA:malonyl-[acyl-carrier protein] C-acyltransferase; mycobacterial beta-ketoacyl-[acyl carrier protein] synthase III
EC numbers: 2.3.1.301 (mycobacterial beta-ketoacyl-[acyl carrier protein] synthase III)
Source identifiers: KEGG R12735
MetaNetX MNXR192803
